A scheme of CrERF5 regulation on MIA biosynthetic pathway
CrERF5, an AP2/ERF Transcription Factor, Positively Regulates the Biosynthesis of Bisindole Alkaloids and Their Precursors in Catharanthus roseus. Qifang Pan, et al. Front Plant Sci. 2019;10:931. PMC6657538, F8

A scheme of CrERF5 regulation on MIA biosynthetic pathway. Genes regulated by CrERF5 are boxed in pink, respectively. Genes not regulated by CrERF5 are boxed in gray. MIAs upregulated by CrERF5 are in pink.
